EC 2.7.7.85: diadenylate cyclase

Other names: cyclic-di-AMP synthase
Class: Transferases (EC 2.-.-.-) > Transferring phosphorus-containing groups (EC 2.7.-.-) > Nucleotidyltransferases (EC 2.7.7.-)
Reaction catalysed:
- 2 ATP = 3',3'-c-di-AMP + 2 diphosphate
Rhea reactions: 2 ATP = 3',3'-c-di-AMP + 2 diphosphate (RHEA:35655)
Comments:
- Cyclic di-3',5'-adenylate is a bioactive molecule produced by some bacteria and archaea, which may function as a secondary signaling molecule.
- The intracellular bacterial pathogen Listeria monocytogenes secretes it into the host's cytosol, where it triggers a cytosolic pathway of innate immunity.
Cofactors recorded on its proteins: Mg(2+) (74), Mn(2+) (8), Co(2+) (2)

Swiss-Prot proteins (83 in 81 organisms):
- Acetivibrio thermocellus (strain ATCC 27405 / DSM 1237 / JCM 9322 / NBRC 103400 / NCIMB 10682 / NRRL B-4536 / VPI 7372) (Clostridium thermocellum): disA (A3DGC7)
- Acidothermus cellulolyticus (strain ATCC 43068 / DSM 8971 / 11B): disA (A0LRE3)
- Bacillus anthracis: disA (Q81VV7)
- Bacillus anthracis (strain A0248): disA (C3P9M9)
- Bacillus anthracis (strain CDC 684 / NRRL 3495): disA (C3LJ56)
- Bacillus cereus (strain 03BB102): disA (C1ET13)
- Bacillus cereus (strain AH187): disA (B7HQR7)
- Bacillus cereus (strain AH820): disA (B7JK90)
- Bacillus cereus (strain ATCC 10987 / NRS 248): disA (Q73FC3)
- Bacillus cereus (strain ATCC 14579 / DSM 31 / CCUG 7414 / JCM 2152 / NBRC 15305 / NCIMB 9373 / NCTC 2599 / NRRL B-3711): disA (Q81J64)
- Bacillus cereus (strain B4264): disA (B7HJ22)
- Bacillus cereus (strain G9842): disA (B7ISZ3)
- Bacillus cereus (strain Q1): disA (B9IZG8)
- Bacillus cereus (strain ZK / E33L): disA (Q63HB6)
- Bacillus licheniformis (strain ATCC 14580 / DSM 13 / JCM 2505 / CCUG 7422 / NBRC 12200 / NCIMB 9375 / NCTC 10341 / NRRL NRS-1264 / Gibson 46): disA (Q65PD4)
- Bacillus mycoides (strain KBAB4) (Bacillus weihenstephanensis): disA (A9VN96)
- Bacillus pumilus (strain SAFR-032): disA (A8F956)
- Bacillus subtilis (strain 168): cdaA (Q45589), cdaS (O31854), disA (P37573)
- Bacillus thuringiensis (strain Al Hakam): disA (A0R8F5)
- Bacillus thuringiensis (strain BMB171): cdaS (D5TM67)
- Bacillus thuringiensis subsp. konkukian (strain 97-27): disA (Q6HPT4)
- Beutenbergia cavernae (strain ATCC BAA-8 / DSM 12333 / CCUG 43141 / JCM 11478 / NBRC 16432 / NCIMB 13614 / HKI 0122): disA (C5C1B3)
- Bos taurus (Bovine): ADCY7 (Q29450)
- Bradyrhizobium diazoefficiens (strain JCM 10833 / BCRC 13528 / IAM 13628 / NBRC 14792 / USDA 110): cdnG (Q89Y83)
- Carboxydothermus hydrogenoformans (strain ATCC BAA-161 / DSM 6008 / Z-2901): disA (Q3A9N3)
- Clostridioides difficile (strain 630) (Peptoclostridium difficile): disA (Q18CB2)
- Clostridium acetobutylicum (strain ATCC 824 / DSM 792 / JCM 1419 / IAM 19013 / LMG 5710 / NBRC 13948 / NRRL B-527 / VKM B-1787 / 2291 / W): disA (Q97EC6)
- Clostridium beijerinckii (strain ATCC 51743 / NCIMB 8052) (Clostridium acetobutylicum): disA (A6LPN7)
- Clostridium botulinum (strain 657 / Type Ba4): disA (C3KVS9)
- Clostridium botulinum (strain ATCC 19397 / Type A): disA (A7FZ95)
- Clostridium botulinum (strain Alaska E43 / Type E3): disA (B2UY85)
- Clostridium botulinum (strain Eklund 17B / Type B): disA (B2TIF1)
- Clostridium botulinum (strain Hall / ATCC 3502 / NCTC 13319 / Type A): disA (A5I7N4)
- Clostridium botulinum (strain Kyoto / Type A2): disA (C1FNB1)
- Clostridium botulinum (strain Langeland / NCTC 10281 / Type F): disA (A7GJA2)
- Clostridium botulinum (strain Loch Maree / Type A3): disA (B1KTB1)
- Clostridium botulinum (strain Okra / Type B1): disA (B1IGI2)
- Clostridium kluyveri (strain ATCC 8527 / DSM 555 / NBRC 12016 / NCIMB 10680 / K1): disA (A5N4M2)
- Clostridium perfringens (strain 13 / Type A): disA (Q8XHQ0)
- Clostridium perfringens (strain SM101 / Type A): disA (Q0SQB6)
- Clostridium tetani (strain Massachusetts / E88): disA (Q890L8)
- Corynebacterium efficiens (strain DSM 44549 / YS-314 / AJ 12310 / JCM 11189 / NBRC 100395): disA (Q8FMH9)
- Corynebacterium glutamicum (strain ATCC 13032 / DSM 20300 / JCM 1318 / BCRC 11384 / CCUG 27702 / LMG 3730 / NBRC 12168 / NCIMB 10025 / NRRL B-2784 / 534): disA (Q8NMB2)
- Corynebacterium glutamicum (strain R): disA (A4QH66)
- Cutibacterium acnes (strain DSM 16379 / KPA171202) (Propionibacterium acnes): disA (Q6AAZ9)
- Elizabethkingia meningoseptica (Chryseobacterium meningosepticum): cdnE01 (P0DSP2)
- Escherichia albertii: cdnB (P0DXA3)
- Escherichia coli (strain MS 115-1): cdnC (D7Y2H2)
- Frankia alni (strain DSM 45986 / CECT 9034 / ACN14a): disA (Q0RBN2)
- Frankia casuarinae (strain DSM 45818 / CECT 9043 / HFP020203 / CcI3): disA (Q2J537)
- Fusobacterium nucleatum subsp. nucleatum (strain ATCC 25586 / DSM 15643 / BCRC 10681 / CIP 101130 / JCM 8532 / KCTC 2640 / LMG 13131 / VPI 4355): disA (Q8RGW9)
- Halalkalibacterium halodurans (strain ATCC BAA-125 / DSM 18197 / FERM 7344 / JCM 9153 / C-125) (Bacillus halodurans): disA (Q9KGG0)
- Haloferax volcanii (strain ATCC 29605 / DSM 3757 / JCM 8879 / NBRC 14742 / NCIMB 2012 / VKM B-1768 / DS2) (Halobacterium volcanii): dacZ (D4GZM5)
- Homo sapiens (Human): ADCY7 (P51828)
- Kineococcus radiotolerans (strain ATCC BAA-149 / DSM 14245 / SRS30216): disA (A6W5K2)
- Listeria monocytogenes serotype 1/2a (strain 10403S): dacA (A0A0H3GM48)
- Listeria monocytogenes serovar 1/2a (strain ATCC BAA-679 / EGD-e): dacA (Q8Y5E4)
- Methanocaldococcus jannaschii (strain ATCC 43067 / DSM 2661 / JAL-1 / JCM 10045 / NBRC 100440) (Methanococcus jannaschii): dacZ (Q58408)
- Mus musculus (Mouse): Adcy7 (P51829)
- Mycobacterium avium (strain 104): disA (A0QAA9)
- Mycobacterium bovis (strain ATCC BAA-935 / AF2122/97): disA (Q7TW52)
- Mycobacterium bovis (strain BCG / Pasteur 1173P2): disA (A1KPS2)
- Mycobacterium bovis (strain BCG / Tokyo 172 / ATCC 35737 / TMC 1019): disA (C1AI45)
- Mycobacterium tuberculosis (strain ATCC 25177 / H37Ra): disA (A5U8R1)
- Mycobacterium tuberculosis (strain ATCC 25618 / H37Rv): disA (P9WNW5)
- Mycobacterium tuberculosis (strain CDC 1551 / Oshkosh): disA (P9WNW4)
- Mycolicibacterium paratuberculosis (strain ATCC BAA-968 / K-10) (Mycobacterium paratuberculosis): disA (Q743W9)
- Mycolicibacterium smegmatis (strain ATCC 700084 / mc(2)155) (Mycobacterium smegmatis): disA (A0R564)
- Mycoplasmoides genitalium (strain ATCC 33530 / DSM 19775 / NCTC 10195 / G37) (Mycoplasma genitalium): dacB (P47351)
- Mycoplasmoides pneumoniae (strain ATCC 29342 / M129 / Subtype 1) (Mycoplasma pneumoniae): dacB (P75528)
- Parafrankia sp. (strain EAN1pec): disA (A8LF79)
- Pseudomonas aeruginosa: cdnD (P0DTF7)
- Shouchella clausii (strain KSM-K16) (Alkalihalobacillus clausii): disA (Q5WLT9)
- Streptomyces avermitilis (strain ATCC 31267 / DSM 46492 / JCM 5070 / NBRC 14893 / NCIMB 12804 / NRRL 8165 / MA-4680): disA (Q82EA6)
- Streptomyces coelicolor (strain ATCC BAA-471 / A3(2) / M145): disA (Q9X8L6)
- Streptomyces griseus subsp. griseus (strain JCM 4626 / CBS 651.72 / NBRC 13350 / KCC S-0626 / ISP 5235): disA (B1VSK3)
- Stylophora pistillata (Smooth cauliflower coral): P0DXC0
- Symbiobacterium thermophilum (strain DSM 24528 / JCM 14929 / IAM 14863 / T): disA (Q67JP1)
- Thermotoga maritima (strain ATCC 43589 / DSM 3109 / JCM 10099 / NBRC 100826 / MSB8): disA (Q9WY43)
- Thermotoga neapolitana (strain ATCC 49049 / DSM 4359 / NBRC 107923 / NS-E): disA (B9K6S9)
- Thermotoga petrophila (strain ATCC BAA-488 / DSM 13995 / JCM 10881 / RKU-1): disA (A5IKM1)
